OptFlux repository model AraGEM: Fructose drain
Organism: Arabidopsis thaliana
1 reaction.

1. Bc29
   beta-D-Fructose_c [cytosol] -> beta-D-Fructose_biomass [biomass]